PP-Dol(-a1)GlcNAc(4-b1)GlcNAc(4-b1)Man[(6-a1)Man[(6-a1)Man(2-a1)Man](3-a1)Man(2-a1)Man](3-a1)Man(2-a1)Man(2-a1)Man(3-a1)Glc (cpd30292) in ModelSEED biochemistry

Formed in:
- Dolichyl beta-D-glucosyl phosphate + PP-Dol(-a1)GlcNAc(4-b1)GlcNAc(4-b1)Man[(6-a1)Man[(6-a1)Man(2-a1)Man](3-a1)Man(2-a1)Man](3-a1)Man(2-a1)Man(2-a1)Man <=> H+ + Dolichyl phosphate + PP-Dol(-a1)GlcNAc(4-b1)GlcNAc(4-b1)Man[(6-a1)Man[(6-a1)Man(2-a1)Man](3-a1)Man(2-a1)Man](3-a1)Man(2-a1)Man(2-a1)Man(3-a1)Glc (rxn35288)
Consumed in:
- Dolichyl beta-D-glucosyl phosphate + PP-Dol(-a1)GlcNAc(4-b1)GlcNAc(4-b1)Man[(6-a1)Man[(6-a1)Man(2-a1)Man](3-a1)Man(2-a1)Man](3-a1)Man(2-a1)Man(2-a1)Man(3-a1)Glc <=> H+ + Dolichyl phosphate + PP-Dol(-a1)GlcNAc(4-b1)GlcNAc(4-b1)Man[(6-a1)Man[(6-a1)Man(2-a1)Man](3-a1)Man(2-a1)Man](3-a1)Man(2-a1)Man(2-a1)Man(3-a1)Glc(3-a1)Glc (rxn35289)